MNXR185978: aspyridone A synthetase

Reaction: diphosphate + preaspyridone A + AMP + ACP = a 4,6-dimethyl-3-oxooctanoyl-[acp] + ATP + L-tyrosine
Not balanced or not checked.

The same reaction in each source database:
- ModelSEED rxn44871 (aspyridone A synthetase): ATP + L-Tyrosine + CPD-17151 = PPi + AMP + 2 H+ + ACP + preaspyridone A
